MNXR117364: reaction in the MetaNetX namespace

Reaction: 12,13-dihydroxy-(9Z)-octadecenoate (MNXM1370724) + H(+) (MNXM1) + O2 (MNXM735438) + NADPH (MNXM738702) = (9Z)-12,13,17-trihydroxyoctadeca-9-enoate (MNXM13982) + NADP(+) (MNXM5) + H2O (WATER)
Mass and charge balanced.
EC numbers: 1.14.13

The same reaction in each source database:
- MetaCyc RXN-12135: 12,13-DiHOME + dioxygen + NADPH + H+ => (9Z)-12,13,17-trihydroxyoctadeca-9-enoate + NADP+ + H2O
- ModelSEED rxn41108: NADPH + O2 + H+ + 12,13-DHOA = H2O + NADP + 12,13,17-trihydroxyoctadeca-9-enoate
